Reaction: L-lysine (MNXM1364268) [side 1] + Na(+) (MNXM27) [side 2] + L-tyrosine (MNXM76) [side 2] = L-lysine (MNXM1364268) [side 2] + Na(+) (MNXM27) [side 1] + L-tyrosine (MNXM76) [side 1]
Mass and charge balanced. Transport between compartments.

The same reaction in each source database:
- BiGG: Sodium [cytosol] + L-Tyrosine [cytosol] + L-Lysine [extracellular] = L-Lysine [cytosol] + Sodium [extracellular] + L-Tyrosine [extracellular]
- VMH: Sodium [extracellular] + L-lysine [cytosol] + L-tyrosine [extracellular] => Sodium [cytosol] + L-lysine [extracellular] + L-tyrosine [cytosol]

Names: Y+LAT2 Utilized transport

Source identifiers: BiGG r1947, VMH r1947
MetaNetX MNXR105858
